A drug

[Properties]
Formula: C23H25N
Exact mass: 315.1987
Mol weight: 315.4513

[Efficacy]
Vasodilator, Calcium channel blocker

[Targets]
CACNA1-L

[Pathways of the targets]
Calcium signaling pathway (hsa04020)
Cardiac muscle contraction (hsa04260)
Adrenergic signaling in cardiomyocytes (hsa04261)
Vascular smooth muscle contraction (hsa04270)

[Class]
Cardiovascular agent
DG01575  Calcium channel blocker
DG01496  Calcium channel L type blocker
DG01653  Antiarrhythmics
DG01807  Phenylalkylamine derivative

Name of this drug: Fendiline (INN)
KEGG drug D07185

[Classification]
Anatomical Therapeutic Chemical (ATC) classification > C CARDIOVASCULAR SYSTEM > C08 CALCIUM CHANNEL BLOCKERS > C08E NON-SELECTIVE CALCIUM CHANNEL BLOCKERS > C08EA Phenylalkylamine derivatives > C08EA01 Fendiline
Drug groups > Cardiovascular agent > DG01575  Calcium channel blocker > DG01496  Calcium channel L type blocker > DG00332  Fendiline
Drug groups > Cardiovascular agent > DG01653  Antiarrhythmics > DG01807  Phenylalkylamine derivative > DG00332  Fendiline
Target-based classification of drugs > Ion channels > Voltage-gated ion channels > Calcium channels > CACNA1-L

[Comment]
ATC code: C08EA01
Chemical structure group: DG00332

[Cross-references]
CAS: 13042-18-7
PubChem: 51091523
LigandBox: D07185
NIKKAJI: J8.079I
